Possible Homo sapiens genes, matched automatically to the figure's text: CTCF, CASP1, PTPRC, CD68, TLR4, TLR7, TNF, VEGFA, IL6, CD44, MYC, LAMB3, RUNX2, MIR200B, MIR200A, PTEN, MIR429

Caption: An overview of the LSCs’ microenvironment in relation to epigenetic modification. The Wnt/β-catenin, Hedgehog, and Notch signaling pathways are responsible for the regulation of cancer stem cells within a tumor. These pathways play a crucial role in the ability of cancer stem cells to undergo self-renewal and differentiate into various cell types [,108,109,110,111]. The regulation of cell cycle entry and exit is governed by several key factors, namely p16INK4a, p19ARF, RB, and p53 [113]. These crucial components play a pivotal role in maintaining the delicate balance of cell division and preventing the onset of cancer. The genes that have been identified as the hub genes associated with the recurrence of AML are TNF, IL6, TLR4, VEGFA, PTPRC, TLR7, TLR1, CD44, CASP1, and CD68 [126]. The modulation of various biological entities, such as the transcription factor HIF-1α, the DNA-binding protein CTCF motif, the proto-oncogene MYC, LAMB3, RUNX2, and Oct4, is influenced by the presence of CpG-methylated recognition site sequences [129,130]. The miR-200, miR-9, and miR-200b-200a-429 molecules hold significant significance in the intricate mechanism of DNA methylation regulation within cancer stem cells [131,132,133,134,135]
Paper: The Therapeutic Potential of a Strategy to Prevent Acute Myeloid Leukemia Stem Cell Reprogramming in Older Patients. Moon Nyeo Park, et al. Int J Mol Sci. 2023 Aug;24(15). PMC10418941, F3
Pathway figure: LSCs’ microenvironment in relation to epigenetic modification
